Organism: Saccharomyces cerevisiae S288C
Source: CYC2008 curated catalogue

Subunits:
1. PAM16
2. PAM18
3. TIM17
4. TIM21
5. TIM23
6. TIM50

Method: Two-hybrid,Affinity Capture-Western
References: PMID 12437925

Complex: mitochondrial inner membrane presequence translocase complex